Stilbenoid, diarylheptanoid and gingerol biosynthesis (pathway)

ModelSEED model template for microbial. Each reaction is followed by the functional roles that bring it into a model.

3 H+ + 3 Malonyl-CoA + 4-Coumaroyl-CoA <=> 4 CoA + 4 CO2 + Resveratrol (rxn01180; conditional)
3 H+ + 3 Malonyl-CoA + Cinnamoyl-CoA <=> 4 CoA + 4 CO2 + Pinosylvin (rxn01814; conditional)
UDP-glucose + Curcumin <=> UDP + H+ + Curcumin monoglucoside (rxn13967; conditional)
UDP-glucose + Curcumin monoglucoside <=> UDP + H+ + Curcumin diglucoside (rxn14103; conditional)
H2O + H+ + Malonyl-CoA + Feruloyl-CoA + Hexanoyl-CoA => 3 CoA + 2 CO2 + 1-Dehydro-[6]-gingerdione (rxn15793; gapfilling)
4 H+ + 1-Dehydro-[6]-gingerdione <=> [6]-Gingerol (rxn15796; gapfilling)
4 H+ + 1-(4-Hydroxyphenyl)-1-decene-3,5-dione <=> 5-Hydroxy-1-(4-hydroxyphenyl)-3-decanone (rxn15794; gapfilling)
5-Hydroxy-1-(4-hydroxyphenyl)-3-decanone => 1-(3,4-Dihydroxyphenyl)-5-hydroxy-3-decanone (rxn15798; gapfilling)
4 H+ + 1-(3,4-Dihydroxyphenyl)-1-decene-3,5-dione <=> 1-(3,4-Dihydroxyphenyl)-5-hydroxy-3-decanone (rxn15795; gapfilling)
1-(4-Hydroxyphenyl)-1-decene-3,5-dione => 1-(3,4-Dihydroxyphenyl)-1-decene-3,5-dione (rxn15797; gapfilling)